BCR-signalling synergizes with TLR-signalling for induction of AID and immunoglobulin class-switching through the non-canonical NFKB pathway
BCR-signalling synergizes with TLR-signalling for induction of AID and immunoglobulin class-switching through the non-canonical NF-κB pathway. Egest J. Pone, et al. Nat Commun. 2012 Apr 3;3:767. PMC3337981, F8

(a) BCR crosslinking activates the non-canonical NF-κB pathway by inducing expression of p100 and its processing to p52 in a PI(3)K-dependent fashion. TLR engagement (as exemplified by TLR4 engagement by lipid A) activates the canonical NF-κB pathway, resulting in limited Aicda expression and marginal CSR. BCR enhances the TLR-dependent canonical NF-κB pathway, likely through TRAF6 activation, and TLR enhances the BCR-activated non-canonical NF-κB pathway by inducing p100 expression, thereby synergizing in inducing AID and CSR. (b) Unlike lipid A, LPS triggers both BCR-signalling through its polysaccharidic moiety and TLR4-signalling through its lipid A moiety, thereby activating both the non-canonical and canonical NF-κB pathways to induce AID and CSR in a PI(3)K-dependent fashion. (c) CD40 activation of the non-canonical and canonical NF-κB pathways and induction of CSR depend on TRAF2/TRAF3, which, however, play no role in the BCR-signalling pathway; TRAF6 mediates activation of the canonical NF-κB pathway only and is dispensable for CSR induced by CD40-signalling.

Text mining of the figure suggests these Homo sapiens genes: BCR, CD40, MYD88, TRAF3, BCL10, MALT1, TRAF6, TRAF2, RELB, AICDA
Text mining of the figure suggests these Mus musculus genes: Bcr, Cd40, Myd88, Tlr7, Traf3, Bcl10, Malt1, Traf6, Traf2, Relb, Aicda
